ARNT2: innate immunity interactions
Curated in InnateDB. Organism: Homo sapiens.

APP physically associates with ARNT2 (physical association). protein array, PMID 21832049